One lipid class (a kind of alpha-N-acetyl-9-O-acetylneuraminosyl-(2->8)-N-acetyl-alpha-neuraminosyl-(2->8)-N-acetyl-alpha-neuraminosyl-(2->3)-beta-D-galactosyl-(1->4)-beta-D-glucosyl-(11')-ceramide(3-)), from SwissLipids.
SMILES: O([C@@H]1[C@H]([C@H](O[C@@H]2[C@H](O[C@@H](OC[C@@H]([C@@H](/C=C/CCCCCCCCCCCCC)O)NC(=O)*)[C@@H]([C@H]2O)O)CO)O[C@@H]([C@@H]1O)CO)O)[C@]3(O[C@]([C@@H]([C@H](C3)O)NC(C)=O)([C@@H]([C@H](O[C@]4(O[C@]([C@@H]([C@H](C4)O)NC(C)=O)([C@@H]([C@@H](CO)O[C@]5(O[C@]([C@@H]([C@H](C5)O)NC(C)=O)([C@@H]([C@@H](COC(C)=O)O)O)[H])C(=O)[O-])O)[H])C(=O)[O-])CO)O)[H])C([O-])=O

This is Ganglioside Ac-O-9-GT3(d18:1(4E)).